(-)-DCA-CC (cpd35236) in ModelSEED biochemistry

formula C20H16O8, charge -2, mass 384.342; SMILES COc1cc([C@@H]2Oc3c(OC)cc(/C=C/C(=O)[O-])cc3[C@H]2C(=O)[O-])ccc1O; InChIKey JTHPLBUVRLOJBB-VCPQXCNPSA-L

Synonyms: (-)-dehydrodiconiferyl acid carboxylate; (-)-dehydrodiconiferyl acid carboxylate(2-); (2R,3R)-5-[(1E)-2-carboxyeth-1-en-1-yl]-2-(4-hydroxy-3-methoxyphenyl)-7-methoxy-2,3-dihydro-1-benzofuran-3-carboxylate; (2R,3R)-5-[(E)-2-carboxylatoethenyl]-2-(4-hydroxy-3-methoxyphenyl)-7-methoxy-2,3-dihydro-1-benzofuran-3-carboxylate

MetaCyc CPD-17079; ChEBI 131934

Formed in:
- H2O + 2 ETR-Quinones + (-)-DCA-C <=> H+ + 2 ETR-Quinols + (-)-DCA-CC (rxn41012, EC 1.1.5.h)
- CO2 + (2E)-3-{4-hydroxy-3-[(E)-2-(4-hydroxy-3-methoxyphenyl)ethenyl]-5-methoxyphenyl}prop-2-enoate => H+ + (-)-DCA-CC (rxn41647)
- ETR-Quinones + (-)-dehydrodiconiferyl acid aldehyde gem-diol <=> H+ + ETR-Quinols + (-)-DCA-CC (rxn45406)
- H2O + 2 a_quinone + (-)-DCA-C <=> H+ + (-)-DCA-CC + 2 a quinol (rxn52843)
- H2O + a_quinone + (-)-DCA-CL <=> H+ + (-)-DCA-CC + a quinol (rxn52845)